# lipid-IVB hydroxyacylhydrolase
KEGG reaction R12198

Equation:
Lipid IVB + H2O <=> Deacyl-lipid IVB + (R)-3-Hydroxymyristic acid

Compounds:
* H2O (C00001, H2O)
* Lipid IVB (C21982, C84H160N2O24P2)
* Deacyl-lipid IVB (C21983, C70H134N2O22P2)
* (R)-3-Hydroxymyristic acid (C22001, C14H28O3)

Substrate-product pairs:
* Lipid IVB / Deacyl-lipid IVB (RC00055)
* Lipid IVB / (R)-3-Hydroxymyristic acid (RC00523)

Pathways:
* Lipopolysaccharide biosynthesis (map00540)

Enzymes:
* (EC 3.1.1.-)

Orthologs:
* lipid A 3-O-deacylase (pagL, K12976)
